Pathway: D-alanine biosynthesis
Organism: Bordetella avium (strain 197N)

Class: Amino-acid biosynthesis

Sub-pathway: D-alanine from L-alanine
Step 1 of 1: Alanine racemase, gene alr (BAV2416), UniProt Q2KXU7, EC 5.1.1.1
  L-alanine = D-alanine [RHEA:20249]
  Cofactors: pyridoxal 5'-phosphate
  Function: Catalyzes the interconversion of L-alanine and D-alanine. May also act on other amino acids.
  Evidence for the pathway: by sequence model
